Epithelial Mesenchymal Transition leads to Increase, Extracellular matrix deposition
Key event relationship 3861, AOP-Wiki
Upstream event: Epithelial Mesenchymal Transition
Downstream event: Increase, Extracellular matrix deposition

Part of:
- Activation of Transient Receptor Potential A1 (TRPA1) Leading to Pulmonary Fibrosis (AOP 655)